Candidate Homo sapiens genes, from OCR of the figure and alias matching: IGF1, EBP, JAK2, STAT3

Caption: The pathological mechanisms of the lipid metabolism axis within the bone microenvironment. High-dose GCs potently upregulate PPARγ and C/EBPα while downregulating IGF-1, forcibly redirecting BMSCs towards adipogenic differentiation. The resulting intramedullary fat accumulation and elevated free fatty acids directly compromise local blood supply and bone formation. Simultaneously, adipocyte-derived leptin and adiponectin dysregulation activates the JAK2/STAT3 and PI3K/Akt pathways, upregulating RANKL expression and osteoclast activity, which actively accelerates SONFH progression. Solid arrows denote direct progression or molecular activation. Upward and downward arrows (↑/↓) indicate upregulation or downregulation
Paper: Bone and muscle crosstalk in steroid-induced osteonecrosis of the femoral head: a four-axis pathophysiological framework. Yan Yan, et al. Front Immunol. 2026 Apr 01;17(NA). PMC13078987, F3
Pathway figure: Pathological mechanisms of the lipid metabolism axis within the bone microenvironment
